Reactions with no subsystem in Saccharomyces cerevisiae (part 1 of 6)
Subsystem of Heavner2012 - Metabolic Network of S.cerevisiae (BioModels MODEL1209060000), a genome-scale metabolic model of Saccharomyces cerevisiae. It holds 1041 reactions and 693 genes.

1. (R,R)-butanediol dehydrogenase
   (R,R)-2,3-butanediol + NAD <-> (R)-acetoin + H+ + NADH  (cytoplasm)
   Genes: BDH1

2. acetaldehyde condensation
   2 acetaldehyde <-> (R)-acetoin  (cytoplasm)
   Genes: PDC6 or PDC1 or PDC5

3. pyruvate decarboxylase (acetoin-forming)
   acetaldehyde + H+ + pyruvate <-> (R)-acetoin + CO2  (cytoplasm)
   Genes: PDC6 or PDC1 or PDC5

4. 2-dehydropantoate 2-reductase
   2-dehydropantoate + H+ + NADPH <-> (R)-pantoate + NADP(+)  (cytoplasm)
   Genes: PAN5

5. pantothenate synthase
   (R)-pantoate + ATP + beta-alanine <-> (R)-pantothenate + AMP + diphosphate + H+  (cytoplasm)
   Genes: PAN6

6. pantothenate kinase
   (R)-pantothenate + ATP <-> (R)-4'-phosphopantothenic acid + ADP + H+  (cytoplasm)
   Genes: CAB1

7. phosphopantothenate-cysteine ligase
   (R)-4'-phosphopantothenic acid + CTP + L-cysteine <-> CMP + diphosphate + H+ + N-[(R)-4-phosphonopantothenoyl]-L-cysteine  (cytoplasm)
   Genes: CAB2

8. phosphopantothenoylcysteine decarboxylase
   H+ + N-[(R)-4-phosphonopantothenoyl]-L-cysteine <-> CO2 + pantetheine 4'-phosphate  (cytoplasm)
   Genes: CAB3

9. pantetheine-phosphate adenylyltransferase
   ATP + H+ + pantetheine 4'-phosphate <-> 3'-dephospho-CoA + diphosphate  (cytoplasm)
   Genes: CAB4

10. 2,5-diamino-6-ribosylamino-4(3H)-pyrimidinone 5'-phosphate reductase (NADPH)
   2,5-diamino-4-hydroxy-6-(5-phosphoribosylamino)pyrimidine + H+ + NADPH <-> 2,5-diamino-6-(5-phosphono)ribitylamino-4(3H)-pyrimidinone + NADP(+)  (cytoplasm)
   Genes: RIB7

11. 2,5-diamino-6-ribitylamino-4(3H)-pyrimidinone 5'-phosphate deaminase
   2,5-diamino-6-(5-phosphono)ribitylamino-4(3H)-pyrimidinone + H+ + H2O <-> 5-amino-6-(5-phosphoribitylamino)uracil + ammonium  (cytoplasm)
   Genes: RIB2

12. 5,10-methylenetetrahydrofolatereductase (NADPH)
   5,10-methylenetetrahydrofolate(2-) + 2 H+ + NADPH <-> 5-methyltetrahydrofolate(2-) + NADP(+)  (cytoplasm)
   Genes: MET13 or MET12

13. methionine synthase
   5-methyltetrahydrofolate(2-) + L-homocysteine <-> H+ + L-methionine + THF  (cytoplasm)
   Genes: MET6

14. 2-keto-4-methylthiobutyrate transamination
   4-methylthio-2-oxobutanoate + L-glutamate <-> 2-oxoglutarate + L-methionine  (cytoplasm)
   Evidence: PMID 14506228

15. 2-aminoadipate transaminase
   2-oxoadipic acid + L-glutamate <-> 2-oxoglutarate + L-2-aminoadipate(2-)  (cytoplasm)
   Evidence: PMID 10714900

16. 4-aminobutyrate transaminase
   2-oxoglutarate + gamma-aminobutyrate <-> L-glutamate + succinic semialdehyde  (cytoplasm)
   Genes: UGA1

17. 4-amino-4-deoxychorismate synthase
   chorismate(2-) + L-glutamine <-> 4-amino-4-deoxychorismate(2-) + L-glutamate  (cytoplasm)
   Genes: ABZ1

18. 4-aminobenzoate synthase
   4-amino-4-deoxychorismate(2-) <-> 4-aminobenzoate + H+ + pyruvate  (cytoplasm)
   Genes: ABZ2

19. alanine glyoxylate aminotransferase
   glyoxylate + L-alanine <-> L-glycine + pyruvate  (cytoplasm)
   Genes: AGX1

20. glutathione synthetase
   ATP + L-gamma-glutamyl-L-cysteine + L-glycine <-> ADP + glutathione + H+ + phosphate  (cytoplasm)
   Genes: GSH2

21. formaldehyde dehydrogenase
   formaldehyde + glutathione + NAD <-> H+ + NADH + S-formylglutathione  (cytoplasm)
   Genes: SFA1

22. S-formylglutathione hydralase
   H2O + S-formylglutathione <-> formate + glutathione + H+  (cytoplasm)
   Genes: YJL068C

23. 2,3-diketo-5-methylthio-1-phosphopentane degradation reaction
   5-(methylsulfanyl)-2,3-dioxopentyl phosphate + 3 H2O <-> 4-methylthio-2-oxobutanoate + formate + 6 H+ + phosphate  (cytoplasm)
   Genes: UTR4 and ADI1

24. 3,4-dihydroxy-2-butanone-4-phosphate synthase
   D-ribulose 5-phosphate <-> 2-hydroxy-3-oxobutyl phosphate + formate + H+  (cytoplasm)
   Genes: RIB3

25. riboflavin synthase
   2-hydroxy-3-oxobutyl phosphate + 5-amino-6-(D-ribitylamino)uracil <-> 6,7-dimethyl-8-(1-D-ribityl)lumazine + 2 H2O + phosphate  (cytoplasm)
   Genes: RIB4

26. riboflavin synthase
   2 6,7-dimethyl-8-(1-D-ribityl)lumazine <-> 5-amino-6-(D-ribitylamino)uracil + riboflavin  (cytoplasm)
   Genes: RIB5

27. riboflavin kinase
   ATP + riboflavin <-> ADP + FMN + H+  (cytoplasm)
   Genes: FMN1

28. FMN adenylyltransferase
   ATP + FMN + H+ <-> diphosphate + FAD  (cytoplasm)
   Genes: FAD1

29. FMN reductase
   FMN + H+ + NADH <-> FMNH2 + NAD  (cytoplasm)
   Genes: LOT6

30. FMN reductase
   FMN + H+ + NADPH <-> FMNH2 + NADP(+)  (cytoplasm)
   Genes: LOT6

31. fumarate reductase FMN
   FMNH2 + fumarate <-> FMN + succinate  (cytoplasm)
   Genes: FRD1

32. Fumarate dependent DHORD
   (S)-dihydroorotate + fumarate <-> orotate + succinate  (cytoplasm)
   Genes: URA1

33. dihydoorotic acid dehydrogenase
   (S)-dihydroorotate + oxygen <-> hydrogen peroxide + orotate  (cytoplasm)
   Genes: URA1

34. orotate phosphoribosyltransferase
   diphosphate + orotidine 5'-(dihydrogen phosphate) <-> orotate + PRPP  (cytoplasm)
   Genes: URA5 or URA10

35. adenine phosphoribosyltransferase
   adenine + PRPP <-> AMP + diphosphate  (cytoplasm)
   Genes: APT1

36. anthranilate phosphoribosyltransferase
   anthranilate + PRPP <-> diphosphate + N-(5-phospho-beta-D-ribosyl)anthranilate  (cytoplasm)
   Genes: TRP4

37. phosphoribosylanthranilate isomerase
   N-(5-phospho-beta-D-ribosyl)anthranilate <-> 1-(2-carboxyphenylamino)-1-deoxy-D-ribulose 5-phosphate  (cytoplasm)
   Genes: TRP1

38. indole-3-glycerol-phosphate synthase
   1-(2-carboxyphenylamino)-1-deoxy-D-ribulose 5-phosphate + H+ <-> 1-C-(indol-3-yl)glycerol 3-phosphate + CO2 + H2O  (cytoplasm)
   Genes: TRP3

39. tryptophan synthase (indoleglycerol phosphate)
   1-C-(indol-3-yl)glycerol 3-phosphate + L-serine <-> glyceraldehyde 3-phosphate + H2O + L-tryptophan  (cytoplasm)
   Genes: TRP5

40. fructose-bisphosphate aldolase
   D-fructose 1,6-bisphosphate <-> dihydroxyacetone phosphate + glyceraldehyde 3-phosphate  (cytoplasm)
   Genes: FBA1

41. D-fructose 1-phosphate D-glyceraldehyde-3-phosphate-lyase
   D-fructose 1-phosphate <-> D-glyceraldehyde + dihydroxyacetone phosphate  (cytoplasm)
   Genes: FBA1

42. alcohol dehydrogenase (glycerol, NADP)
   D-glyceraldehyde + H+ + NADPH <-> glycerol + NADP(+)  (cytoplasm)
   Genes: YPR1 or GRE3

43. glycerol dehydrogenase (NADP-dependent)
   glycerol + NADP(+) <-> glycerone + H+ + NADPH  (cytoplasm)
   Genes: GCY1

44. dihydroxyacetone kinase
   ATP + glycerone <-> ADP + dihydroxyacetone phosphate + H+  (cytoplasm)
   Genes: DAK2 or DAK1

45. glycerol-3-phosphate dehydrogenase (NAD)
   dihydroxyacetone phosphate + H+ + NADH <-> glycerol 3-phosphate + NAD  (cytoplasm)
   Genes: GPD1 or GPD2

46. glycerol kinase
   ATP + glycerol <-> ADP + glycerol 3-phosphate + H+  (cytoplasm)
   Genes: GUT1

47. glycerol-3-phosphatase
   glycerol 3-phosphate + H2O <-> glycerol + phosphate  (cytoplasm)
   Genes: GPP2 or GPP1

48. glycerophosphodiester phosphodiesterase (glycerophosphocholine)
   H2O + sn-glycero-3-phosphocholine <-> choline + glycerol 3-phosphate + H+  (cytoplasm)
   Genes: GDE1

49. choline kinase
   ATP + choline <-> ADP + choline phosphate + H+  (cytoplasm)
   Genes: CKI1

50. choline phosphate cytididyltransferase
   choline phosphate + CTP + H+ <-> CDP-choline + diphosphate  (cytoplasm)
   Genes: PCT1

51. sedoheptulose 1,7-bisphosphate D-glyceraldehyde-3-phosphate-lyase
   sedoheptulose 1,7-bisphosphate <-> D-erythrose 4-phosphate(2-) + dihydroxyacetone phosphate  (cytoplasm)
   Genes: FBA1

52. 3-deoxy-D-arabino-heptulosonate 7-phosphate synthetase
   D-erythrose 4-phosphate(2-) + H2O + phosphoenolpyruvate <-> 7-phospho-2-dehydro-3-deoxy-D-arabino-heptonic acid + phosphate  (cytoplasm)
   Genes: ARO4 or ARO3

53. 3-dehydroquinate synthase
   7-phospho-2-dehydro-3-deoxy-D-arabino-heptonic acid <-> 3-dehydroquinate + phosphate  (cytoplasm)
   Genes: ARO1

54. 3-dehydroquinate dehydratase
   3-dehydroquinate <-> 3-dehydroshikimate + H2O  (cytoplasm)
   Genes: ARO1

55. shikimate dehydrogenase
   3-dehydroshikimate + H+ + NADPH <-> NADP(+) + shikimate  (cytoplasm)
   Genes: ARO1

56. aldehyde dehydrogenase (2-methylbutanol, NADP)
   2-methylbutanal + H+ + NADPH <-> 2-methylbutanol + NADP(+)  (cytoplasm)
   Genes: ADH7 or YPR1 or ADH6

57. alcohol acetyltransferase (2-methylbutanol)
   2-methylbutanol + acetyl-CoA <-> 2-methylbutyl acetate + CoA  (cytoplasm)
   Genes: ATF2 or ATF1

58. aldehyde dehydrogenase (2-methylbutanol, NAD)
   2-methylbutanal + H+ + NADH <-> 2-methylbutanol + NAD  (cytoplasm)
   Genes: ADH5 or SFA1 or ADH4 or ADH2 or ADH1

59. aldehyde dehydrogenase (2-phenylethanol, NADP)
   H+ + NADPH + phenylacetaldehyde <-> 2-phenylethanol + NADP(+)  (cytoplasm)
   Genes: ADH7 or ADH6

60. alcohol acetyltransferase (phenylethanol alcohol)
   2-phenylethanol + acetyl-CoA <-> CoA + phenethyl acetate  (cytoplasm)
   Genes: ATF2 or ATF1

61. aldehyde dehydrogenase (2-phenylethanol, NAD)
   H+ + NADH + phenylacetaldehyde <-> 2-phenylethanol + NAD  (cytoplasm)
   Genes: ADH5 or SFA1 or ADH4 or ADH2 or ADH1

62. aldehyde dehydrogenase (acetaldehyde, NADP)
   acetaldehyde + H2O + NADP(+) <-> acetate + 2 H+ + NADPH  (cytoplasm)
   Genes: ALD6

63. acetyl-CoA hydrolase
   acetate + CoA + H+ <-> acetyl-CoA + H2O  (cytoplasm)
   Genes: ACH1

64. 2-isopropylmalate synthase
   3-methyl-2-oxobutanoate + acetyl-CoA + H2O <-> 2-isopropylmalate + CoA + H+  (cytoplasm)
   Genes: LEU4 or LEU9

65. 2-isopropylmalate hydratase
   2-isopropylmaleic acid + H2O <-> 2-isopropylmalate  (cytoplasm)
   Genes: LEU1

66. acetyl-CoA ACP transacylase
   acetyl-CoA + acyl-carrier protein <-> acetyl-ACP + CoA  (cytoplasm)
   Genes: FAS1 and FAS2

67. acetyl-CoA C-acetyltransferase
   2 acetyl-CoA <-> acetoacetyl-CoA + CoA  (cytoplasm)
   Genes: ERG10

68. hydroxymethylglutaryl CoA synthase
   acetoacetyl-CoA + acetyl-CoA + H2O <-> 3-hydroxy-3-methylglutaryl-CoA + CoA + H+  (cytoplasm)
   Genes: ERG13

69. hydroxymethylglutaryl CoA reductase
   (R)-mevalonate + CoA + 2 NADP(+) <-> 3-hydroxy-3-methylglutaryl-CoA + 2 H+ + 2 NADPH  (cytoplasm)
   Genes: HMG2 or HMG1

70. acetyl-CoA carboxylase, reaction
   acetyl-CoA + ATP + bicarbonate <-> ADP + H+ + malonyl-CoA + phosphate  (cytoplasm)
   Genes: ACC1

71. fatty acid synthase (n-C10:0)
   3 H+ + malonyl-CoA + 2 NADPH + octanoate <-> CO2 + CoA + decanoate + H2O + 2 NADP(+)  (cytoplasm)
   Genes: ACB1 and FAS1 and ACC1 and FAS2

72. fatty acid synthase (n-C12:0)
   decanoate + 3 H+ + malonyl-CoA + 2 NADPH <-> CO2 + CoA + H2O + laurate + 2 NADP(+)  (cytoplasm)
   Genes: ACB1 and FAS1 and ACC1 and FAS2

73. fatty acid synthase (n-C14:0)
   3 H+ + laurate + malonyl-CoA + 2 NADPH <-> CO2 + CoA + H2O + myristate + 2 NADP(+)  (cytoplasm)
   Genes: ACB1 and FAS1 and ACC1 and FAS2

74. fatty acid synthase (n-C16:0)
   3 H+ + malonyl-CoA + myristate + 2 NADPH <-> CO2 + CoA + H2O + 2 NADP(+) + palmitate  (cytoplasm)
   Genes: ACB1 and FAS1 and ACC1 and FAS2

75. aldehyde dehydrogenase (indole-3-acetaldehyde, NADP)
   H2O + indol-3-ylacetaldehyde + NADP(+) <-> 2 H+ + indole-3-acetate + NADPH  (cytoplasm)
   Genes: ALD6

76. aldehyde dehydrogenase (isoamyl alcohol, NADP)
   3-methylbutanal + H+ + NADPH <-> isoamylol + NADP(+)  (cytoplasm)
   Genes: ADH7 or ADH6

77. alcohol acetyltransferase (isoamyl alcohol)
   acetyl-CoA + isoamylol <-> CoA + isoamyl acetate  (cytoplasm)
   Genes: ATF2 or ATF1

78. isoamyl acetate-hydrolyzing esterase
   H2O + isoamyl acetate <-> acetate + H+ + isoamylol  (cytoplasm)
   Genes: IAH1

79. acetyl-CoA synthetase
   acetate + ATP + CoA <-> acetyl-CoA + AMP + diphosphate  (cytoplasm)
   Genes: ACS1 or ACS2

80. alcohol acetyltransferase (ethanol)
   acetyl-CoA + ethanol <-> CoA + ethyl acetate  (cytoplasm)
   Genes: ATF2 or ATF1

81. ethyl acetate-hydrolyzing esterase
   ethyl acetate + H2O <-> acetate + ethanol + H+  (cytoplasm)
   Genes: IAH1

82. cystathionine gamma-synthase
   L-cysteine + O-acetyl-L-homoserine <-> acetate + H+ + L-cystathionine  (cytoplasm)
   Genes: STR2

83. cysteine synthase
   hydrogen sulfide + O-acetyl-L-serine <-> acetate + H+ + L-cysteine  (cytoplasm)
   Genes: MCY1 or MET17

84. isobutyl acetate-hydrolyzing esterase
   H2O + isobutyl acetate <-> acetate + H+ + isobutanol  (cytoplasm)
   Genes: IAH1

85. O-acetylhomoserine (thiol)-lyase
   methanethiol + O-acetyl-L-homoserine <-> acetate + H+ + L-methionine  (cytoplasm)
   Genes: MET17

86. O-acetylhomoserine (thiol)-lyase
   hydrogen sulfide + O-acetyl-L-homoserine <-> acetate + H+ + L-homocysteine  (cytoplasm)
   Genes: MET17

87. 5-methyltetrahydropteroyltriglutamate-homocysteine S-methyltransferase
   5-methyltetrahydropteroyltri-L-glutamic acid + L-homocysteine <-> L-methionine + tetrahydropteroyltri-L-glutamic acid  (cytoplasm)
   Genes: MET6

88. homocysteine S-methyltransferase
   L-homocysteine + S-adenosyl-L-methionine <-> H+ + L-methionine + S-adenosyl-L-homocysteine  (cytoplasm)
   Genes: MHT1 or SAM4

89. methionine adenosyltransferase
   ATP + H2O + L-methionine <-> diphosphate + phosphate + S-adenosyl-L-methionine  (cytoplasm)
   Genes: SAM2 or SAM1

90. 3-isopropylmalate 3-methyltransferase
   (2R,3S)-3-isopropylmalate + S-adenosyl-L-methionine <-> 3-hydroxy-2-isopropyl-4-methoxy-4-oxobutanoate + S-adenosyl-L-homocysteine  (cytoplasm)
   Genes: TMT1

91. adenosylhomocysteinase
   H2O + S-adenosyl-L-homocysteine <-> adenosine + L-homocysteine  (cytoplasm)
   Genes: SAH1

92. adenosine deaminase
   adenosine + H+ + H2O <-> ammonium + inosine  (cytoplasm)
   Genes: AAH1

93. 5'-nucleotidase (IMP)
   H2O + IMP <-> inosine + phosphate  (cytoplasm)
   Genes: ISN1

94. purine-nucleoside phosphorylase (inosine)
   inosine + phosphate <-> alpha-D-ribose 1-phosphate + hypoxanthine  (cytoplasm)
   Genes: PNP1

95. phosphopentomutase
   alpha-D-ribose 1-phosphate <-> ribose-5-phosphate  (cytoplasm)
   Genes: PGM1 or PGM2

96. phosphoribosylpyrophosphate synthetase
   ATP + ribose-5-phosphate <-> AMP + H+ + PRPP  (cytoplasm)
   Genes: (PRS3 and PRS1) or (PRS2 and PRS5) or (PRS4 and PRS5)

97. ATP phosphoribosyltransferase
   ATP + PRPP <-> 5-phosphoribosyl-ATP + diphosphate  (cytoplasm)
   Genes: HIS1

98. phosphoribosyl-ATP pyrophosphatase
   5-phosphoribosyl-ATP + H2O <-> 1-(5-phosphoribosyl)-5'-AMP + diphosphate + H+  (cytoplasm)
   Genes: HIS4

99. phosphoribosyl-AMP cyclohydrolase
   1-(5-phosphoribosyl)-5'-AMP + H2O <-> 1-(5-phospho-D-ribosyl)-5-[(5-phospho-D-ribosylamino)methylideneamino]imidazole-4-carboxamide  (cytoplasm)
   Genes: HIS4

100. 1-(5-phosphoribosyl)-5-[(5-phosphoribosylamino)methylideneamino)imidazole-4-carboxamide isomerase
   1-(5-phospho-D-ribosyl)-5-[(5-phospho-D-ribosylamino)methylideneamino]imidazole-4-carboxamide <-> 5-[(5-phospho-1-deoxy-D-ribulos-1-ylamino)methylideneamino]-1-(5-phospho-D-ribosyl)imidazole-4-carboxamide  (cytoplasm)
   Genes: HIS6

101. Imidazole-glycerol-3-phosphate synthase
   5-[(5-phospho-1-deoxy-D-ribulos-1-ylamino)methylideneamino]-1-(5-phospho-D-ribosyl)imidazole-4-carboxamide + L-glutamine <-> AICAR + D-erythro-1-(imidazol-4-yl)glycerol 3-phosphate + H+ + L-glutamate  (cytoplasm)
   Genes: HIS7

102. adenylosuccinate lyase
   5'-phosphoribosyl-4-(N-succinocarboxamide)-5-aminoimidazole <-> AICAR + fumarate  (cytoplasm)
   Genes: ADE13

103. phosphoribosylaminoimidazolecarboxamide formyltransferase
   10-formyl-THF + AICAR <-> phosphoribosyl-formamido-carboxamide + THF  (cytoplasm)
   Genes: ADE16 or ADE17

104. inosine monophosphate cyclohydrolase
   phosphoribosyl-formamido-carboxamide <-> H2O + IMP  (cytoplasm)
   Genes: ADE16 or ADE17

105. 3',5'-cyclic-nucleotide phosphodiesterase
   3',5'-cyclic IMP + H2O <-> H+ + IMP  (cytoplasm)
   Genes: PDE2

106. adenosine monophosphate deaminase
   AMP + H+ + H2O <-> ammonium + IMP  (cytoplasm)
   Genes: AMD1

107. adenylosuccinate synthase
   GTP + IMP + L-aspartate <-> adenylo-succinate + GDP + 2 H+ + phosphate  (cytoplasm)
   Genes: ADE12

108. adenylosuccinate lyase
   adenylo-succinate <-> AMP + fumarate  (cytoplasm)
   Genes: ADE13

109. argininosuccinate lyase
   (N(omega)-L-arginino)succinic acid <-> fumarate + L-arginine  (cytoplasm)
   Genes: ARG4

110. fumarase, cytoplasmic
   fumarate + H2O <-> (S)-malate  (cytoplasm)
   Genes: FUM1

111. malate dehydrogenase, cytoplasmic
   (S)-malate + NAD <-> H+ + NADH + oxaloacetate(2-)  (cytoplasm)
   Genes: MDH2

112. aspartate transaminase
   2-oxoglutarate + L-aspartate <-> L-glutamate + oxaloacetate(2-)  (cytoplasm)
   Genes: AAT2

113. 5'-phosphoribosylformyl glycinamidine synthetase
   5'-phosphoribosyl-N-formylglycineamide + ATP + H2O + L-glutamine <-> 5'-phosphoribosyl-N-formylglycineamidine + ADP + H+ + L-glutamate + phosphate  (cytoplasm)
   Genes: ADE6

114. phopshoribosylaminoimidazole synthetase
   5'-phosphoribosyl-N-formylglycineamidine + ATP <-> 5'-phosphoribosyl-5-aminoimidazole + ADP + 2 H+ + phosphate  (cytoplasm)
   Genes: ADE57

115. phosphoribosylaminoimidazole-carboxylase
   5'-phosphoribosyl-5-aminoimidazole + CO2 <-> H+ + phosphoribosyl-carboxy-aminoimidazole  (cytoplasm)
   Genes: ADE2

116. phosphoribosyl amino imidazolesuccinocarbozamide synthetase
   ATP + L-aspartate + phosphoribosyl-carboxy-aminoimidazole <-> 5'-phosphoribosyl-4-(N-succinocarboxamide)-5-aminoimidazole + ADP + H+ + phosphate  (cytoplasm)
   Genes: ADE1

117. anthranilate synthase
   chorismate(2-) + L-glutamine <-> anthranilate + H+ + L-glutamate + pyruvate  (cytoplasm)
   Genes: TRP2 and TRP3

118. kynureninase
   H2O + L-kynurenine <-> anthranilate + H+ + L-alanine  (cytoplasm)
   Genes: BNA5

119. 3-hydroxy-L-kynurenine hydrolase
   3-hydroxy-L-kynurenine + H2O <-> 3-hydroxyanthranilate + L-alanine  (cytoplasm)
   Genes: BNA5

120. 3-hydroxyanthranilate 3,4-dioxygenase
   3-hydroxyanthranilate + oxygen <-> 2-amino-3-(3-oxoprop-1-enyl)but-2-enedioate + H+  (cytoplasm)
   Genes: BNA1

121. 8-amino-7-oxononanoate synthase
   L-alanine + pimeloyl-CoA <-> 8-amino-7-oxononanoate + CO2 + CoA + 4 H+  (cytoplasm)
   Evidence: PMID 16269718

122. adenosylmethionine-8-amino-7-oxononanoate transaminase
   8-amino-7-oxononanoate + S-adenosyl-L-methionine <-> 7,8-diaminononanoate + S-adenosyl-4-methylthio-2-oxobutanoate  (cytoplasm)
   Genes: BIO3

123. dethiobiotin synthase
   7,8-diaminononanoate + ATP + CO2 <-> ADP + dethiobiotin + 3 H+ + phosphate  (cytoplasm)
   Genes: BIO4

124. biotin synthase
   dethiobiotin + polysulphur <-> biotin + 2 H+  (cytoplasm)
   Genes: BIO2

125. biotin-[acetyl-CoA-carboxylase] ligase
   ATP + biotin + H+ <-> biotinyl-5'-AMP + diphosphate  (cytoplasm)
   Genes: BPL1

126. alanyl-tRNA synthetase
   ATP + L-alanine + tRNA(Ala), cytoplasmic <-> Ala-tRNA(Ala) + AMP + diphosphate  (cytoplasm)
   Genes: ALA1

127. g-glutamyltransferase
   glutathione + L-alanine <-> L-cysteinylglycine + L-gamma-glutamyl-L-alanine  (cytoplasm)
   Genes: ECM38

128. asparagine synthase (glutamine-hydrolysing)
   ATP + H2O + L-aspartate + L-glutamine <-> AMP + diphosphate + H+ + L-asparagine + L-glutamate  (cytoplasm)
   Genes: ASN2 or ASN1

129. Asparaginyl-tRNA synthetase
   ATP + L-asparagine + tRNA(Asn), cytoplasmic <-> AMP + Asn-tRNA(Asn) + diphosphate  (cytoplasm)
   Genes: DED81

130. L-asparaginase
   H2O + L-asparagine <-> ammonium + L-aspartate  (cytoplasm)
   Genes: ASP1

131. argininosuccinate synthase
   ATP + L-aspartate + L-citrulline <-> (N(omega)-L-arginino)succinic acid + AMP + diphosphate + H+  (cytoplasm)
   Genes: ARG1

132. aspartate carbamoyltransferase
   carbamoyl phosphate + L-aspartate <-> H+ + N-carbamoyl-L-aspartate + phosphate  (cytoplasm)
   Genes: URA2

133. dihydroorotase
   (S)-dihydroorotate + H2O <-> H+ + N-carbamoyl-L-aspartate  (cytoplasm)
   Genes: URA4

134. aspartate kinase
   ATP + L-aspartate <-> 4-phospho-L-aspartate + ADP  (cytoplasm)
   Genes: HOM3

135. aspartate-semialdehyde dehydrogenase
   4-phospho-L-aspartate + H+ + NADPH <-> L-aspartate 4-semialdehyde + NADP(+) + phosphate  (cytoplasm)
   Genes: HOM2

136. homoserine dehydrogenase (NADH)
   H+ + L-aspartate 4-semialdehyde + NADH <-> L-homoserine + NAD  (cytoplasm)
   Genes: HOM6

137. homoserine dehydrogenase (NADP)
   H+ + L-aspartate 4-semialdehyde + NADPH <-> L-homoserine + NADP(+)  (cytoplasm)
   Genes: HOM6

138. homoserine kinase
   ATP + L-homoserine <-> ADP + H+ + O-phospho-L-homoserine  (cytoplasm)
   Genes: THR1

139. threonine synthase
   H2O + O-phospho-L-homoserine <-> L-threonine + phosphate  (cytoplasm)
   Genes: THR4

140. L-threonine deaminase
   L-threonine <-> 2-oxobutanoate + ammonium  (cytoplasm)
   Genes: CHA1

141. cystathionine g-lyase
   H2O + L-cystathionine <-> 2-oxobutanoate + ammonium + L-cysteine  (cytoplasm)
   Genes: CYS3

142. cysteinyl-tRNA synthetase
   ATP + L-cysteine + tRNA(Cys), cytoplasmic <-> AMP + Cys-tRNA(Cys) + diphosphate  (cytoplasm)
   Genes: CRS1

143. gamma-glutamylcysteine synthetase
   ATP + L-cysteine + L-glutamate <-> ADP + H+ + L-gamma-glutamyl-L-cysteine + phosphate  (cytoplasm)
   Genes: GSH1

144. O-succinylhomoserine lyase (L-cysteine)
   L-cysteine + O-succinyl-L-homoserine <-> H+ + L-cystathionine + succinate  (cytoplasm)
   Evidence: PMID 8511969

145. cystathionine b-lyase
   H2O + L-cystathionine <-> ammonium + L-homocysteine + pyruvate  (cytoplasm)
   Genes: STR3

146. cystathionine beta-synthase
   L-homocysteine + L-serine <-> H2O + L-cystathionine  (cytoplasm)
   Genes: CYS4

147. L-serine deaminase
   L-serine <-> ammonium + pyruvate  (cytoplasm)
   Genes: CHA1

148. pyruvate carboxylase
   ATP + bicarbonate + pyruvate <-> ADP + H+ + oxaloacetate(2-) + phosphate  (cytoplasm)
   Genes: PYC2 or PYC1

149. phosphoenolpyruvate carboxykinase
   ATP + oxaloacetate(2-) <-> ADP + CO2 + phosphoenolpyruvate  (cytoplasm)
   Genes: PCK1

150. 3-phosphoshikimate 1-carboxyvinyltransferase
   3-phosphoshikimic acid + phosphoenolpyruvate <-> 5-O-(1-carboxyvinyl)-3-phosphoshikimic acid + phosphate  (cytoplasm)
   Genes: ARO1

151. chorismate synthase
   5-O-(1-carboxyvinyl)-3-phosphoshikimic acid <-> chorismate(2-) + phosphate  (cytoplasm)
   Genes: ARO2

152. chorismate mutase
   chorismate(2-) <-> prephenate(2-)  (cytoplasm)
   Genes: ARO7

153. prephenate dehydratase
   H+ + prephenate(2-) <-> CO2 + H2O + keto-phenylpyruvate  (cytoplasm)
   Genes: PHA2

154. phenylalanine transaminase
   2-oxoglutarate + L-phenylalanine <-> keto-phenylpyruvate + L-glutamate  (cytoplasm)
   Genes: ARO8 or ARO9

155. phenylpyruvate decarboxylase
   H+ + keto-phenylpyruvate <-> CO2 + phenylacetaldehyde  (cytoplasm)
   Genes: ARO10 or PDC6 or PDC1 or PDC5

156. aldehyde dehydrogenase (phenylacetaldehyde, NAD)
   H2O + NAD + phenylacetaldehyde <-> 2 H+ + NADH + phenylacetic acid  (cytoplasm)
   Genes: ALD3 or ALD2

157. carbamoyl-phosphate synthase (glutamine-hydrolysing)
   2 ATP + bicarbonate + H2O + L-glutamine <-> 2 ADP + carbamoyl phosphate + 2 H+ + L-glutamate + phosphate  (cytoplasm)
   Genes: URA2 or (CPA2 and CPA1)

158. ornithine carbamoyltransferase
   carbamoyl phosphate + ornithine <-> H+ + L-citrulline + phosphate  (cytoplasm)
   Genes: ARG3

159. CTP synthase (glutamine)
   ATP + H2O + L-glutamine + UTP <-> ADP + CTP + 2 H+ + L-glutamate + phosphate  (cytoplasm)
   Genes: URA7 or URA8

160. CTP synthase (NH3)
   ammonium + ATP + UTP <-> ADP + CTP + 2 H+ + phosphate  (cytoplasm)
   Genes: URA7 or URA8

161. dolichol kinase
   CTP + dolichol <-> CDP + dolichyl phosphate + H+  (cytoplasm)
   Genes: SEC59

162. mevalonate kinase (ctp)
   (R)-mevalonate + CTP <-> (R)-5-phosphomevalonic acid + CDP + H+  (cytoplasm)
   Genes: ERG12

163. mevalonate kinase (atp)
   (R)-mevalonate + ATP <-> (R)-5-phosphomevalonic acid + ADP + H+  (cytoplasm)
   Genes: ERG12

164. mevalonate kinase (gtp)
   (R)-mevalonate + GTP <-> (R)-5-phosphomevalonic acid + GDP + H+  (cytoplasm)
   Genes: ERG12

165. mevalonate kinase (UTP)
   (R)-mevalonate + UTP <-> (R)-5-phosphomevalonic acid + H+ + UDP  (cytoplasm)
   Genes: ERG12

166. phosphomevalonate kinase
   (R)-5-phosphomevalonic acid + ATP <-> (R)-5-diphosphomevalonic acid + ADP  (cytoplasm)
   Genes: ERG8

167. mevalonate pyrophoshate decarboxylase
   (R)-5-diphosphomevalonic acid + ATP <-> ADP + CO2 + isopentenyl diphosphate + phosphate  (cytoplasm)
   Genes: MVD1

168. dimethylallyltranstransferase
   isopentenyl diphosphate + prenyl diphosphate <-> diphosphate + geranyl diphosphate  (cytoplasm)
   Genes: ERG20

169. geranyltranstransferase
   geranyl diphosphate + isopentenyl diphosphate <-> 2-trans,6-trans-farnesyl diphosphate + diphosphate  (cytoplasm)
   Genes: ERG20

170. farnesyltranstransferase
   2-trans,6-trans-farnesyl diphosphate + isopentenyl diphosphate <-> 2-trans,6-trans,10-trans-geranylgeranyl diphosphate + diphosphate  (cytoplasm)
   Genes: BTS1

171. geranylgeranyltranstransferase
   2-trans,6-trans,10-trans-geranylgeranyl diphosphate + isopentenyl diphosphate <-> diphosphate + pentaprenyl diphosphate  (cytoplasm)
   Evidence: PMID 15792955

172. squalene synthase
   2 2-trans,6-trans-farnesyl diphosphate + H+ + NADPH <-> 2 diphosphate + NADP(+) + squalene  (cytoplasm)
   Genes: ERG9

173. aldehyde dehydrogenase (isobutyl alcohol, NADP)
   H+ + isobutyraldehyde + NADPH <-> isobutanol + NADP(+)  (cytoplasm)
   Genes: ADH7 or ADH6

174. alcohol acetyltransferase (isobutyl alcohol)
   acetyl-CoA + isobutanol <-> CoA + isobutyl acetate  (cytoplasm)
   Genes: ATF2 or ATF1

175. aldehyde dehydrogenase (isobutyl alcohol, NAD)
   H+ + isobutyraldehyde + NADH <-> isobutanol + NAD  (cytoplasm)
   Genes: ADH5 or SFA1 or ADH4 or ADH2 or ADH1

176. arabinose reductase
   H+ + L-arabinose + NADPH <-> L-arabinitol + NADP(+)  (cytoplasm)
   Genes: GRE3

177. C-14 sterol reductase
   4,4-dimethyl-5alpha-cholesta-8,14,24-trien-3beta-ol + H+ + NADPH <-> 14-demethyllanosterol + NADP(+)  (cytoplasm)
   Genes: ERG24

178. C-4 sterol methyl oxidase (4,4-dimethylzymosterol)
   14-demethyllanosterol + 3 H+ + 3 NADPH + 3 oxygen <-> 4beta-methylzymosterol-4alpha-carboxylic acid + 4 H2O + 3 NADP(+)  (cytoplasm)
   Genes: ERG25

179. C-3 sterol dehydrogenase (4-methylzymosterol)
   4beta-methylzymosterol-4alpha-carboxylic acid + NAD <-> 3-dehydro-4-methylzymosterol + CO2 + H+ + NADH  (cytoplasm)
   Genes: ERG26

180. C-3 sterol keto reductase (4-methylzymosterol)
   3-dehydro-4-methylzymosterol + H+ + NADPH <-> 4alpha-methylzymosterol + NADP(+)  (cytoplasm)
   Genes: ERG27

181. C-4 methyl sterol oxidase
   4alpha-methylzymosterol + H+ + NADPH + oxygen <-> H2O + NADP(+) + zymosterol intermediate 1a  (cytoplasm)
   Genes: ERG25

182. C-22 sterol desaturase (NADP)
   ergosta-5,7,24(28)-trien-3beta-ol + H+ + NADPH + oxygen <-> ergosta-5,7,22,24(28)-tetraen-3beta-ol + 2 H2O + NADP(+)  (cytoplasm)
   Genes: NCP1 and ERG5